Metabolomic Pathway Analysis (MetPA) construction of the metabolic pathways involved in the etiolation of fresh-cut CWC
Pathway Analysis and Metabolites Identification by Metabolomics of Etiolation Substrate from Fresh-Cut Chinese Water Chestnut (Eleocharis tuberosa). Yi-Xiao Li, et al. Molecules. 2016 Dec;21(12):1648. PMC6273810, F4
